Compound: 4-Hydroxybenzoyl-CoA
KEGG compound C02949

## Properties
  Formula: C28H40N7O18P3S
  Exact mass: 887.1363
  Mol weight: 887.64

## Reactions
  ATP + 4-Hydroxybenzoate + CoA <=> AMP + Diphosphate + 4-Hydroxybenzoyl-CoA (R01300, EC 6.2.1.27)
  4-Hydroxybenzoyl-CoA + H2O <=> 4-Hydroxybenzoate + CoA (R01301, EC 3.1.2.23)
  4-Chlorobenzoyl-CoA + H2O <=> 4-Hydroxybenzoyl-CoA + Cl- + H+ (R04101, EC 3.8.1.7)
  4-Hydroxybenzoyl-CoA + Reduced ferredoxin <=> Benzoyl-CoA + Oxidized ferredoxin + H2O (R05316, EC 1.1.7.1)
  4-Fluorobenzoyl-CoA + H2O <=> 4-Hydroxybenzoyl-CoA + Hydrofluoric acid (R08118, EC 3.8.1.7)
  p-Coumaroyl-CoA + CoA + NAD+ + H2O <=> 4-Hydroxybenzoyl-CoA + Acetyl-CoA + NADH + H+ (R08767)

## Pathways
  Ubiquinone and other terpenoid-quinone biosynthesis (map00130)
  Benzoate degradation (map00362)
  Fluorobenzoate degradation (map00364)
  Aminobenzoate degradation (map00627)
  Metabolic pathways (map01100)
  Biosynthesis of secondary metabolites (map01110)
  Microbial metabolism in diverse environments (map01120)
  Degradation of aromatic compounds (map01220)

## Cross-references
  PubChem: 5868
  ChEBI: 15500
  PDB-CCD: BCA[PDBj]
  J-GLOBAL: J727.498J
